Pathway figure: PALB2 links BRCA1 and BRCA2 into a pathway of products of breast cancer susceptibility genes
Paper: PALB2: THE HUB OF A NETWORK OF TUMOR SUPPRESSORS INVOLVED IN DNA DAMAGE RESPONSES. Jung-Young Park, et al. Biochim Biophys Acta. ;1846(1):263-275. PMC4183126, F2
Automatic matches of the figure's words to Homo sapiens gene names (unchecked): BRCA1, PALB2, BRCA2, RAD51

Caption: PALB2 links BRCA1 and BRCA2 into a pathway of products of breast cancer susceptibility genes. This pathway mediates HR, and as a result, the maintenance of genome stability. BRCA1 binds to PALB2 through a coiled-coil motif present on each protein and recruits it to sites of DNA damage. PALB2 then directly binds to the N-terminus of BRCA2 through its WD40 domain and recruits BRCA2. BRCA2 directly binds and recruits the RAD51 recombinase, which mediates strand invasion. PALB2 can also directly bind RAD51, but whether PALB2 can recruit RAD51 independent of BRCA2 is unknown. BRCA1, PALB2, and BRCA2 are all breast cancer susceptibility genes.
